# Stypandrol
KEGG compound C09971

Properties:
* Formula: C26H22O6
* Exact mass: 430.1416
* Mol weight: 430.45

Cross-references:
* CAS: 99305-33-6
* PubChem: 12157
* ChEBI: 9294
* KNApSAcK: C00003018
* NIKKAJI: J211.390B
